MNXR172063: reaction in the MetaNetX namespace

Reaction: Apoptosis-inducing factor (MNXM1099608) + NADPH (MNXM738702) = AIF-NADPH complex (MNXM1099610)
Not balanced or not checked.
Compounds:
- Apoptosis-inducing factor (MNXM1099608; sabiorkM:29916)
- NADPH (MNXM738702; chebi:57783), C21H26N7O17P3, charge -4, SMILES NC(=O)C1=CN([C@@H]2O[C@H](COP(=O)([O-])OP(=O)([O-])OC[C@H]3O[C@@H](N4C=NC5=C4N=CN=C5N)[C@H](OP(=O)([O-])[O-])[C@@H]3O)[C@@H](O)[C@H]2O)C=CC1
- AIF-NADPH complex (MNXM1099610; sabiorkM:29918)

The same reaction in each source database:
- SABIO-RK 14162: NADPH + Apoptosis-inducing factor = AIF-NADPH complex
